Caption: Mechanisms of MAPK activation during L. pneumophila infection. MAPKs are activated by sequentially induced kinases and in turn phosphorylate cellular and nuclear proteins such as transcription factors (Johnson and Lapadat, ; Huang et al., ). Inactivation of MAPKs results from dephosphorylation by dual specificity phosphatases (DUSPs; Lang et al., ; Jeffrey et al., ). DUSPs are regulated on many levels to ensure proper signaling through MAPKs, and MAPKs themselves can control DUSPs at the level of transcription and protein stability (Jeffrey et al., ). During L. pneumophila challenge of host cells, induction of the MAPK signaling pathway occurs through PRR signaling as well as by Icm/Dot-dependent activity in macrophages, and via unidentified sensors in amebae (Shin et al., ; Li et al., ). Whether Icm/Dot translocated substrates target kinases upstream of MAPK, or, whether interference with protein synthesis is sufficient to alter MAPK activity, is unknown (Shin et al., ).
Paper: Control of Host Cell Phosphorylation by Legionella Pneumophila. Eva Haenssler, et al. Front Microbiol. 2011;2:64. PMC3128975, F4
Pathway figure: MAPK activation during L
